Reaction: 4 5'-deoxyadenosine (MNXM1103313) + an antiparallel glycerol dibiphytanyl glycerol tetraether phospholipid (MNXM1562707) + 4 L-methionine (MNXM738804) + 2 Acceptor (MNXM8975) = 4 S-adenosyl-L-methionine (MNXM1363767) + 2 a diether phospholipid (MNXM1562852) + 2 a reduced two electron carrier (MNXM36)
Not balanced or not checked.

The same reaction in each source database:
- MetaCyc: 2 a diether phospholipid + 4 S-adenosyl-L-methionine + 2 a reduced two electron carrier => an antiparallel glycerol dibiphytanyl glycerol tetraether phospholipid + 4 L-methionine + 4 5'-deoxyadenosine + 4 H+ + 2 an oxidized electron carrier

Names: tetraether lipid synthase
EC numbers: 1.21.98.5 (tetraether lipid synthase)
Source identifiers: MetaCyc RXN-23660
MetaNetX MNXR200197
